One subsystem of Casini2022 - genome scale metabolic model (iMTD22IC) of Methanothermobacter thermautotrophicus Delta H (BioModels MODEL2211290001), a genome-scale metabolic model of Methanothermobacter thermautotrophicus str. Delta H: 4 reactions and 5 genes.

- D-Fructose 6-phosphate ⇌ D-arabino-Hex-3-ulose 6-phosphate, hexulose 6-phosphate in the cytosol. Phi: 3-hexulose-6-phosphate isomerase (EC 5.3.1.27), encoded by ISG35_07395 or ISG35_01135.
- D-arabino-Hex-3-ulose 6-phosphate, hexulose 6-phosphate ⇌ Formaldehyde, Methanal, Oxomethane + D-Ribulose 5-phosphate in the cytosol. fae-hps: Bifunctional enzyme Fae/Hps (EC 4.1.2.43), encoded by ISG35_07030.
- D-Ribulose 5-phosphate ⇌ Alpha-D-Ribose 5-phosphate in the cytosol. RPIA: Ribose-5-phosphate isomerase (EC 5.3.1.6), encoded by ISG35_02805.
- ATP + Alpha-D-Ribose 5-phosphate → AMP + Intracellular proton, H+_c + 5-Phospho-alpha-D-ribose 1-diphosphate in the cytosol. Prs: Ribose-phosphate pyrophosphokinase (EC 2.7.6.1), encoded by ISG35_03665.

Subsystem: Amino Acids (Histidine), PPP (Ribulose Monophosphate)